Organism: Plasmodium falciparum 3D7
Source: Malaria Parasite Metabolic Pathways (MPMP)

Proteins in the map:
- PF3D7_1335500: DNA replication complex gins protein, putative
- PF3D7_1107400: DNA repair protein RAD51
- PF3D7_1111100
- PF3D7_1112600
- PF3D7_1317100: DNA replication licensing factor MCM4
- PF3D7_1355100: DNA replication licensing factor MCM6
- PF3D7_1408400: FANCJ-like helicase, putative
- PF3D7_1411400: plastid replication-repair enzyme
- PF3D7_1427500: DNA mismatch repair protein MSH2, putative
- PF3D7_1433500
- PF3D7_1463200: replication factor C subunit 3, putative
- PF3D7_0105900
- PF3D7_0203900: 5'-3' exonuclease, putative
- PF3D7_0219600: replication factor c subunit 1
- PF3D7_1477000
- PF3D7_0513600
- PF3D7_0630300: DNA polymerase epsilon catalytic subunit A, putative
- PF3D7_0904800: replication protein A1, small fragment
- PF3D7_0910900: DNA primase large subunit, putative
- PF3D7_1234300
- PF3D7_1031300
- PF3D7_0613800
- PF3D7_0914800: GINS complex subunit Psf3, putative
- PF3D7_1222400: AP2 domain transcription factor
- PF3D7_1361900: proliferating cell nuclear antigen 1
- PF3D7_1439500: oocyst rupture protein 2, putative
- PF3D7_0408900: tRNA N6-adenosine threonylcarbamoyltransferase
- PF3D7_1239200: transcription factor with AP2 domain(s)
- PF3D7_1126000: threonine--tRNA ligase
- PF3D7_1360900: RNA-binding protein, putative
- PF3D7_0810600: ATP-dependent RNA helicase dbp1, putative
- PF3D7_1004400: RNA-binding protein, putative
- PF3D7_1006100: CCR4-NOT transcription complex subunit 5, putative
- PF3D7_1107100
- PF3D7_1310700: PhIL1-interacting protein PhIP
- PF3D7_1355800: splicing factor 3B subunit 5, putative
- PF3D7_1409800: CUGBP Elav-like family member 2
- PF3D7_1418800
- PF3D7_0205700
- PF3D7_0518700
- PF3D7_0525000
- PF3D7_0909800
- PF3D7_1244000: glucose inhibited division protein a homologue, putative
- PF3D7_1307900: tripartite motif protein, putative
- PF3D7_1015500: nucleotidyltransferase, putative
- PF3D7_1032900
- PF3D7_1117600: peptidyl-tRNA hydrolase ICT1, putative
- PF3D7_1350900
- PF3D7_1469800: mediator of RNA polymerase II transcription subunit 21
- PF3D7_0105200: RAP01
- PF3D7_0308100: zinc finger protein, putative
- PF3D7_0604800: RAP protein, putative
- PF3D7_1212300: WD repeat-containing protein, putative
- PF3D7_1234100: bromodomain protein 5
- PF3D7_0611600: basal complex transmembrane protein 1
- PF3D7_1365100: ribosomal protein s17, mitochondrial, mtrps17
- PF3D7_0715600: GTP-binding translation elongation factor tu family protein, putative
- PF3D7_0719700: 40S ribosomal protein S10, putative
- PF3D7_1003500: 40S ribosomal protein S20e, putative
- PF3D7_1034900
- PF3D7_1117500: tyrosine--tRNA ligase
- PF3D7_1144000: 40S ribosomal protein S21
- PF3D7_1302800: 40S ribosomal protein S7, putative
- PF3D7_1331800: 60S ribosomal protein L23, putative
- PF3D7_1342000: 40S ribosomal protein S6
- PF3D7_1421200: 40S ribosomal protein S25
- PF3D7_1424400: 60S ribosomal protein L7-3, putative
- PF3D7_1460700: 60S ribosomal protein L27
- PF3D7_0210100: 60S ribosomal protein L37ae, putative
- PF3D7_0312800: 60S ribosomal protein L26, putative
- PF3D7_0322900
- PF3D7_0503800: 60S ribosomal protein L31
- PF3D7_0925300: proline--tRNA ligase, putative
- PF3D7_1125800: kelch domain-containing protein, putative
- PF3D7_0202400
- PF3D7_0524400
- PF3D7_1455200: methyltransferase aamt
- PF3D7_1015600: heat shock protein 60
- PF3D7_1120900: heat shock factor-binding protein 1
- PF3D7_1143200: DnaJ protein, putative
- PF3D7_1149200: ring-infected erythrocyte surface antigen
- PF3D7_1401100: DnaJ protein, putative
- PF3D7_0102200: ring-infected erythrocyte surface antigen
- PF3D7_0201700: DnaJ protein, putative
- PF3D7_0523400: DnaJ protein, putative
- PF3D7_1232100: 60 kDa chaperonin
- PF3D7_0809600: peptidase family C50, putative separase, putative
- PF3D7_1113400: ubiquitin domain-containing protein DSK2, putative
- PF3D7_1353800: proteasome subunit alpha type-4, putative
- PF3D7_1401300: proline aminopeptidase
- PF3D7_1436800: ATP-dependent Clp protease proteolytic subunit
- PF3D7_1446200: M17 leucyl aminopeptidase
- PF3D7_1470900: proteasome subunit beta type-2, putative
- PF3D7_0404700: dipeptidyl aminopeptidase 3
- PF3D7_0521300: zinc finger protein, putative
- PF3D7_0628100: hect domain-containing protein 1, putative
- PF3D7_0902800: serine repeat antigen 9
- PF3D7_1211800: polyubiquitin
- PF3D7_0314700
- PF3D7_1331300: signal peptidase complex catalytic subunit SEC11
- PF3D7_0704500: serine/threonine protein kinase, putative
- PF3D7_1039000: serine/threonine protein kinase, FIKK family
- PF3D7_1114700: cyclin-dependent-like kinase clk3
- PF3D7_1121300: tyrosine kinase-like protein
- PF3D7_1441300: serine/threonine protein kinase, putative
- PF3D7_1444200: EF-hand calcium-binding domain-containing protein, putative
- PF3D7_1466100: protein phosphatase containing kelch-like domains
- PF3D7_0102600
- PF3D7_0213400
- PF3D7_0424500: serine/threonine protein kinase, FIKK family
- PF3D7_0424700: serine/threonine protein kinase, FIKK family
- PF3D7_0501400: interspersed repeat antigen
- PF3D7_0513800: ras-related protein Rab-1A
- PF3D7_0623800: tyrosine kinase-like protein, putative
- PF3D7_0902000
- PF3D7_0902500: serine/threonine protein kinase, FIKK family
- PF3D7_1238900: protein kinase 2
- PF3D7_1147500: protein farnesyltransferase subunit beta
- PF3D7_1412800: peptide N-myristoyltransferase glycylpeptide N-tetradecanoyltransferase
- PF3D7_1238700: BTB/POZ domain-containing protein, putative
- PF3D7_1331600: 3-hydroxyacyl-coa dehydratase deh
- PF3D7_1372200: histidine-rich protein III
- PF3D7_0808300
- PF3D7_0823400: alpha/beta hydrolase, putative
- PF3D7_0812220: GTP-binding protein YihA3
- PF3D7_0702300: sporozoite threonine and asparagine-rich protein
- PF3D7_1133700: FHA domain-containing protein, putative
- PF3D7_1353200: membrane associated histidine-rich protein 2
- PF3D7_1406400: pentatricopeptide repeat domain-containing protein 1
- PF3D7_1427900: leucine-rich repeat protein
- PF3D7_0209700: RING zinc finger protein, putative
- PF3D7_0220000: liver stage antigen 3
- PF3D7_0314300: DER1-like protein
- PF3D7_0924200: heptatricopeptide repeat-containing protein, putative
- PF3D7_1205600: tetratricopeptide repeat protein, putative
- PF3D7_1243900: double C2-like domain-containing protein
- PF3D7_1033100: S-adenosylmethionine decarboxylase/ornithine decarboxylase
- PF3D7_1432700: protein-L-isoaspartate(D-aspartate) O-methyltransferase, putative
- PF3D7_0405700: lysine decarboxylase, putative
- PF3D7_0520900: S-adenosyl-L-homocysteine hydrolase adenosylhomocysteinase
- PF3D7_0608800: ornithine aminotransferase
- PF3D7_0922200: S-adenosylmethionine synthetase
- PF3D7_0829400: prolyl 4-hydroxylase subunit alpha, putative
- PF3D7_0815000: selenoprotein
- PF3D7_0413700: lysine decarboxylase-like protein, putative
- PF3D7_1015900: enolase
- PF3D7_1324900: L-lactate dehydrogenase
- PF3D7_1351600: glycerol kinase
- PF3D7_1439900: triosephosphate isomerase
- PF3D7_1462800: glyceraldehyde-3-phosphate dehydrogenase
- PF3D7_0626800: pyruvate kinase
- PF3D7_1343000: phosphoethanolamine N-methyltransferase
- PF3D7_1341600
- PF3D7_0702200: lysophospholipase lpl20
- PF3D7_0731600: acyl-CoA synthetase
- PF3D7_1001100: acyl-CoA binding protein, isoform 1, ACBP1
- PF3D7_1001200: acyl-CoA binding protein, isoform 2, ACBP2
- PF3D7_1124600: ethanolamine kinase
- PF3D7_1126600: steryl ester hydrolase, putative
- PF3D7_1312000: malonyl CoA-acyl carrier protein transacylase precursor
- PF3D7_1323000: beta-hydroxyacyl-ACP dehydratase
- PF3D7_0511200
- PF3D7_0511800: inositol-3-phosphate synthase
- PF3D7_0605900: elongation of fatty acids protein, putative
- PF3D7_0628300: choline/ethanolaminephosphotransferase, putative
- PF3D7_0918100
- PF3D7_1406300: glycerophosphodiester phosphodiesterase
- PF3D7_1001600: exported lipase 2
- PF3D7_1010400: morn repeat protein, putative, VIRMA
- PF3D7_1141400: phosphatidylinositol N-acetylglucosaminyltransferase subunit H, putative
- PF3D7_1214100: GPI ethanolamine phosphate transferase 3, putative
- PF3D7_1015800: ribonucleoside-diphosphate reductase small chain, putative
- PF3D7_1127100: deoxyuridine 5'-triphosphate nucleotidohydrolase dUTP pyrophosphatase
- PF3D7_1366500: nucleoside diphosphate kinase
- PF3D7_1405600: ribonucleoside-diphosphate reductase small chain, putative
- PF3D7_1431800: apyrase
- PF3D7_1029600: adenosine deaminase
- PF3D7_0513300
- PF3D7_1321500
- PF3D7_1027300: peroxiredoxin merozoite capping protein 1
- PF3D7_0802200: 1-cys peroxiredoxin
- PF3D7_1419300: glutathione S-transferase
- PF3D7_1419800: glutathione reductase
- PF3D7_1419200: thioredoxin-like protein, putative
- PF3D7_0417200
- PF3D7_1022800: 4-hydroxy-3-methylbut-2-en-1-yl diphosphate synthase (ferredoxin), putative
- PF3D7_1028100: protoporphyrinogen oxidase
- PF3D7_1020800: dihydrolipoamide acyltransferase component E2
- PF3D7_1443700: dephospho-CoA kinase
- PF3D7_1450900: acetyl-CoA acetyltransferase, putative
- PF3D7_1477900
- PF3D7_0215300: acyl-CoA synthetase
- PF3D7_0320500: nicotinamidase, putative
- PF3D7_1200700
- PF3D7_1437400: pantothenate kinase 2
- PF3D7_1459700: pyridoxal 5'-phosphate synthase, putative
- PF3D7_1105500: centrin-4
- PF3D7_1446600: centrin-2
- PF3D7_0110700
- PF3D7_0919900: regulator of chromosome condensation, putative
- PF3D7_1217600: anaphase-promoting complex subunit 10, putative
- PF3D7_1123800
- PF3D7_1433300: histone-binding protein rbbp7, putative,
- PF3D7_0414000
- PF3D7_0419600: ran-specific GTPase-activating protein 1, putative
- PF3D7_1209300: telomere repeat-binding zinc finger protein, putative
- PF3D7_0932100: protein MAM3, putative
- PF3D7_0817300: conserved Plasmodium protein, unknown function, asparagine-rich antigen
- PF3D7_1135600: condensin-2 complex subunit d3, putative
- PF3D7_1468200: telomere length and silencing protein 1, putative
- PF3D7_0105800: cyclin-dependent kinases regulatory subunit, putative
- PF3D7_0501800: chromatin assembly factor 1 subunit a CAF1A
- PF3D7_1034000: Sec1 family protein, putative, SLY1
- PF3D7_1034700: ADP-ribosylation factor, putative
- PF3D7_0613500: AP-3 complex subunit beta, putative
- PF3D7_0815800: vacuolar protein sorting-associated protein 9, putative
- PF3D7_1007700
- PF3D7_1011200
- PF3D7_1130500: conserved oligomeric Golgi complex subunit 2
- PF3D7_0316700
- PF3D7_0320700: signal peptidase complex subunit SPC2, putative
- PF3D7_0604300
- PF3D7_0616700: ras GTPAse, putative
- PF3D7_1335300: reticulocyte binding protein 2 homologue b, ALKBH5
- PF3D7_0731500
- PF3D7_0713300
- PF3D7_0712000: erythrocyte membrane protein 1, PfEMP1
- PF3D7_1001500: early transcribed membrane protein 10., ETRAMP10.1
- PF3D7_1033200
- PF3D7_1100400: rifin
- PF3D7_1102700: early transcribed membrane protein 11.1
- PF3D7_1102800: early transcribed membrane protein 11.2
- PF3D7_0200100
- PF3D7_0201900: erythrocyte membrane protein 3
- PF3D7_0202500: early transcribed membrane protein 2
- PF3D7_0302200: cytoadherence linked asexual protein 3.2
- PF3D7_0302300
- PF3D7_0632500: erythrocyte membrane protein 1, PfEMP1
- PF3D7_0632800
- PF3D7_0900300: PIR protein rifin
- PF3D7_0900700: rifin
- PF3D7_1219400
- PF3D7_1229400: macrophage migration inhibitory factor
- PF3D7_0500800
- PF3D7_1253000: gametocyte exported protein 1 gametocyte erythrocyte cytosolic protein
- PF3D7_1371800: Plasmodium exported protein, unknown function
- PF3D7_1352900
- PF3D7_1301700: cx3cl1-binding protein 2, gametocyte exported protein 7, GEXP7
- PF3D7_0730800: Plasmodium exported protein, unknown function
- PF3D7_0731200: Plasmodium exported protein, unknown function
- PF3D7_0731700: Plasmodium exported protein (hyp9), unknown function
- PF3D7_0710500: conserved Plasmodium protein, unknown function
- PF3D7_0702000: Plasmodium exported protein (hyp12), unknown function
- PF3D7_0702100
- PF3D7_0830600: Plasmodium exported protein (PHISTc), unknown function
- PF3D7_0726100: Plasmodium exported protein, unknown function
- PF3D7_0830900: Plasmodium exported protein, unknown function
- PF3D7_0830500: tryptophan/threonine-rich antigen sporozoite and liver stage tryptophan-rich protein, putative
- PF3D7_0830300: sporozoite invasion-associated protein 2
- PF3D7_1001300
- PF3D7_1001700
- PF3D7_1001800: Plasmodium exported protein (PHISTc), unknown function
- PF3D7_1001900: Plasmodium exported protein (hyp16), unknown function
- PF3D7_1002000
- PF3D7_1002100
- PF3D7_1016300: glycophorin binding protein
- PF3D7_1016800
- PF3D7_1102300: Plasmodium exported protein, unknown function
- PF3D7_1102500: gametocyte exported protein 2 Plasmodium exported protein (PHISTb), unknown function
- PF3D7_1102900: Plasmodium exported protein (hyp11), unknown function
- PF3D7_1148700: Plasmodium exported protein (PHISTc), unknown function gametocyte exported protein 12
- PF3D7_1148800: Plasmodium exported protein (hyp11), unknown function
- PF3D7_1148900
- PF3D7_1149100: Plasmodium exported protein, unknown function
- PF3D7_1301200: glycophorin binding protein
- PF3D7_1302100: gamete antigen 27/25
- PF3D7_1301400
- PF3D7_1301800: surface-associated interspersed protein 13.1 (SURFIN 13.1), pseudogene
- PF3D7_1476200
- PF3D7_1476300: Plasmodium exported protein (PHISTb), unknown function
- PF3D7_1478600: EMP1-trafficking protein
- PF3D7_0102300
- PF3D7_0113000: glutamic acid-rich protein
- PF3D7_0113300
- PF3D7_0113900: Plasmodium exported protein (hyp8)
- PF3D7_0202100
- PF3D7_0202200: EMP1-trafficking protein
- PF3D7_0212600
- PF3D7_0219700: gametocyte exported protein 20 Plasmodium exported protein (PHISTc), unknown function
- PF3D7_0220300
- PF3D7_0221200: Plasmodium exported protein (hyp15), unknown function
- PF3D7_0301700: Plasmodium exported protein, unknown function
- PF3D7_0301800
- PF3D7_0312900: hypothetical protein
- PF3D7_0401800: Plasmodium exported protein (PHISTb), unknown function
- PF3D7_0424000
- PF3D7_0424600: plasmodium exported protein (phistb)
- PF3D7_0424900: Plasmodium exported protein (PHISTa), unknown function
- PF3D7_0513700: secreted ookinete protein, putative 6-cysteine protein
- PF3D7_0523900: merc domain-containing protein, putative
- PF3D7_0532500
- PF3D7_0532600: Plasmodium exported protein, unknown function
- PF3D7_0901700: Plasmodium exported protein (hyp5), unknown function
- PF3D7_0902700
- PF3D7_0935600: gametocytogenesis-implicated protein
- PF3D7_0935900: ring-exported protein 1
- PF3D7_0936000
- PF3D7_0936300: ring-exported protein 3
- PF3D7_0936600: Plasmodium exported protein (PHISTc), unknown function gametocyte exported protein 5
- PF3D7_0936900
- PF3D7_1201200
- PF3D7_1226900: parasitophorous vacuolar protein 2
- PF3D7_1240100: early transcribed membrane protein 12
- PF3D7_1252700: Plasmodium exported protein (PHISTb), unknown function
- PF3D7_1253300
- PF3D7_1008700: tubulin beta chain
- PF3D7_0103800
- PF3D7_0319400: kinesin-8x
- PF3D7_0503400: actin-depolymerizing factor 1
- PF3D7_0503600
- PF3D7_0627200: myosin light chain, putative
- PF3D7_0903700: alpha tubulin 1
- PF3D7_0905300: dynein heavy chain, putative
- PF3D7_0932200: profilin
- PF3D7_1213600: dynein light chain 1, putative
- PF3D7_1219000: formin 2
- PF3D7_1227500
- PF3D7_1251200: coronin
- PF3D7_1035400: merozoite surface protein 3
- PF3D7_1035500: merozoite surface protein 6
- PF3D7_1334600: MSP7-like protein
- PF3D7_1335100: merozoite surface protein 7
- PF3D7_1410400: rhoptry-associated protein 1
- PF3D7_0206800: merozoite surface protein 2
- PF3D7_0905400
- PF3D7_0930300: merozoite surface protein 1
- PF3D7_1361800: glideosome-associated connector
- PF3D7_0722200
- PF3D7_0805200: IMC-associated apicomplexan protein, putative gamete release protein, putative
- PF3D7_1003600: inner membrane complex protein 1c, putative
- PF3D7_1035200: S-antigen
- PF3D7_1118700: myosin light chain B
- PF3D7_1334500: MSP7-like protein
- PF3D7_1334700: MSP7-like protein
- PF3D7_1341500: inner membrane complex suture component, putative
- PF3D7_0109000: photosensitized INA-labeled protein PHIL1
- PF3D7_0214900: rhoptry neck protein 6
- PF3D7_0515700: glideosome-associated protein 40, putative
- PF3D7_0525800
- PF3D7_0906910
- PF3D7_0918000: glideosome-associated protein 50 secreted acid phosphatase
- PF3D7_0715500: ATP synthase subunit epsilon, mitochondrial, putative
- PF3D7_1140100: V-type proton ATPase subunit F, putative
- PF3D7_1320800: dihydrolipoyllysine-residue succinyltransferase component of 2-oxoglutarate dehydrogenase complex
- PF3D7_1341900: V-type proton ATPase subunit D, putative
- PF3D7_0519300: protoheme ix farnesyltransferase COX10
- PF3D7_1441700: mitochondrial inner membrane protease atp23, putative
- PF3D7_1474100: ribosomal protein L20, mitochondrial, putative
- PF3D7_0932600
- PF3D7_1339500: ribosomal protein L49, mitochondrial, putative
- PF3D7_1447300: mitochondrial ribosomal protein S14 precursor, putative
- PF3D7_1463800: ribosomal protein S6, mitochondrial, putative
- PF3D7_0918200
- PF3D7_1010300: succinate dehydrogenase subunit 4, putative
- PF3D7_1012300
- PF3D7_1022300: ZIP domain-containing protein, putative, ZIPCO
- PF3D7_1123700: ribosomal protein l37, mitochondrial, putative
- PF3D7_1305100: protein AMR3
- PF3D7_1434800: mitochondrial acidic protein MAM33, putative
- PF3D7_1445300: ribosomal protein S29, mitochondrial, putative
- PF3D7_0406500
- PF3D7_0416600: prohibitin-like protein phbl, putative
- PF3D7_0824400: nucleoside transporter 2, NT2
- PF3D7_0715900: zinc transporter, putative
- PF3D7_0816200
- PF3D7_1120300: CorA-like Mg2+ transporter protein, putative, MIT1
- PF3D7_0112200
- PF3D7_0209600
- PF3D7_0302600: ABC transporter B family member 4, putative, ABCB4
- PF3D7_0505300: UDP-n-acetylglucosamine transporter, putative
- PF3D7_0508300
- PF3D7_0715800: drug/metabolite transporter dmt1, putative, DMT1
- PF3D7_1029400: LEM3/CDC50 family protein, putative
- PF3D7_1440800: major facilitator superfamily domain-containing protein, MFS6
- PF3D7_1469400: nucleoside transporter 3, putative, NT3
- PF3D7_0104800: apicomplexan amino acid transporter apiat8, putative
- PF3D7_0212000
- PF3D7_0212800: multidrug efflux pump, putative, MATE
- PF3D7_0910100: exportin-T
- PF3D7_1464800: ef-hand calcium-binding domain-containing protein, putative
- mal_mito_2: COX 1 cytochrome c oxidase subunit I
- mal_mito_3: apocytochrome b (cyb)

The pathway described above is: Co-inhibition of S-adenosylmethionine decarboxylase/ornithine decarboxylase effect on gene expression

Category: Genetic Information Processing > Translation
